MNXR178628: RXNQT-4394.d

Reaction: CMP (MNXM1103302) + 1-18:1(9Z)-2-18:1(9Z)-phosphatidylglycerophosphate (MNXM338644) = CDP-1,2-dioctadecenoylglycerol (MNXM497044) + sn-glycerol 3-phosphate (MNXM66)
Not balanced or not checked.
Compounds:
- CMP (MNXM1103302; chebi:60377), C9H12N3O8P, charge -2, SMILES NC1=NC(=O)N([C@@H]2O[C@H](COP(=O)([O-])[O-])[C@@H](O)[C@H]2O)C=C1
- 1-18:1(9Z)-2-18:1(9Z)-phosphatidylglycerophosphate (MNXM338644; seedM:cpd29080)
- CDP-1,2-dioctadecenoylglycerol (MNXM497044; seedM:cpd29077)
- sn-glycerol 3-phosphate (MNXM66; chebi:57597), C3H7O6P, charge -2, SMILES O=P([O-])([O-])OC[C@H](O)CO
EC numbers: 2.7.8.5 (CDP-diacylglycerol--glycerol-3-phosphate 1-phosphatidyltransferase)

The same reaction in each source database:
- ModelSEED rxn28975 (RXNQT-4394.d): Glycerol-3-phosphate + CDP-1,2-dioctadecenoylglycerol = CMP + H+ + 1-18:1(9Z)-2-18:1(9Z)-phosphatidylglycerophosphate
- ModelSEED rxn28976 (RXNQT-4394.m): Glycerol-3-phosphate + CDP-1,2-dioctadecenoylglycerol = CMP + H+ + 1-18:1(9Z)-2-18:1(9Z)-phosphatidylglycerophosphate
- ModelSEED rxn37859 (RXNQT-4394.v): Glycerol-3-phosphate + CDP-1,2-dioctadecenoylglycerol = CMP + H+ + 1-18:1(9Z)-2-18:1(9Z)-phosphatidylglycerophosphate
